MNXR188583: 2-octaprenyl-6-hydroxyphenol methylase, nuclear

Reaction: S-adenosyl-L-homocysteine (MNXM1102167) + 2-Octaprenyl-6-methoxyphenol (5 repeating units) (MNXM4300) = S-adenosyl-L-methionine (MNXM1363767) + 2-Octaprenyl-6-hydroxyphenol (5 repeating units) (MNXM5483)
Not balanced or not checked.
Compounds:
- S-adenosyl-L-homocysteine (MNXM1102167; chebi:57856), C14H20N6O5S, charge 0, SMILES NC1=NC=NC2=C1N=CN2[C@@H]1O[C@H](CSCC[C@H]([NH3+])C(=O)[O-])[C@@H](O)[C@H]1O
- 2-Octaprenyl-6-methoxyphenol (5 repeating units) (MNXM4300; biggM:2omph_5)
- S-adenosyl-L-methionine (MNXM1363767; chebi:59789), C15H23N6O5S, charge 1, SMILES C[S+](CC[C@H]([NH3+])C(=O)[O-])C[C@H]1O[C@@H](N2C=NC3=C2N=CN=C3N)[C@H](O)[C@@H]1O
- 2-Octaprenyl-6-hydroxyphenol (5 repeating units) (MNXM5483; biggM:2ohph_5)

The same reaction in each source database:
- BiGG OHPHM6n: H+ + 2-Octaprenyl-6-methoxyphenol (5 repeating units) + S-Adenosyl-L-homocysteine = 2-Octaprenyl-6-hydroxyphenol (5 repeating units) + S-Adenosyl-L-methionine
- ModelSEED rxn09573 (2-octaprenyl-6-hydroxyphenol methylase, nuclear; 2-octaprenyl-6-hydroxyphenol methylase; OHPHM6n): S-Adenosyl-L-methionine + 2-Octaprenyl-6-hydroxyphenol (5 repeating units) = S-Adenosyl-homocysteine + H+ + 2-Octaprenyl-6-methoxyphenol (5 repeating units)
